ARRB1: pathway-derived functional interactions
Reactome functional interaction network. Organism: Homo sapiens.

ARRB1 acts on [activation] CXCL10, CXCR3.
ARRB1 inhibits (-) [inhibition] GSK3B.
ARRB1 inhibits (-) and is acted on by [catalysis, inhibition] CSNK1A1, CSNK1D, CSNK1E, CSNK1G2, CSNK1G3.
ARRB1 is acted on by [activation, same complex, shared input] ADRB2, RAB5A.
ARRB1 is acted on by [activation, same reaction] DNM1.
ARRB1 is acted on by [activation] PPP2CA, PPP2R1A.
ARRB1 is acted on by [expression control] NR3C1.
ARRB1 is functionally linked, without direction, to [same complex, same reaction, shared input] SMO.
ARRB1 is functionally linked, without direction, to [same complex, shared input] AAK1, ACTR2, ACTR3, ADORA3, ADRA2B, ADRA2C, ADRB1, ADRB3, AMPH, AP1B1, AP1G1, AP1M1, AP1M2, AP1S1, AP1S2, AP1S3, AP2A1, AP2A2, AP2B1, AP2M1, AP2S1, ARF1, ARPC1A, ARPC2, ARPC3, ARPC4, ARPC5, AVP, AVPR2, BIN1, CHRM2, CHRM4, CLTA, CLTB, CLTC, CLTCL1, CSNK2A2, CSNK2A3, CTTN, CXCL8, CXCR1, CXCR2, DNAJC6, DNM2, DRD2, DRD4, DTX1, DVL2, F2R, FCHO1, FCHO2, FGR, FNBP1, FNBP1L, FZD4, GAK, GAPVD1, GRM2, GRM3, GRM4, GRM6, GRM7, GRM8, HCK, HIP1, HIP1R, HRH2, HSPA8, HTR1A, HTR1B, HTR1D, HTR1E, HTR1F, HTR4, HTR5A, HTR6, HTR7, ITSN1, KIF3A, LYN, MAPK1, MAPK3, NECAP1, NOTCH1, OCRL, OPRD1, OPRK1, OPRL1, OPRM1, PACSIN2, PIK3C2A, REPS1, RPS27A, SGIP1, SH3GL2, SNX9, SRC, SSTR1, SSTR2, SSTR3, SSTR4, SSTR5, SYNJ1, SYNJ2, TGFB1, TGFB2, TGFBR2, TGFBR3, TRIP10, UBA52, UBB, UBC, WASL, WNT5A.
ARRB1 is functionally linked, without direction, to [same complex] ARRB2, CYTH2.
ARRB1 is functionally linked, without direction, to [same reaction] BOC, CDON, GAS1, GAS8, PTCH1, SHH.
ARRB1 is functionally linked, without direction, to [shared input] ARF6.
ARRB1 is inhibited by (-) [inhibition, same complex, shared input] EPS15.
ARRB1 is inhibited by (-) [inhibition] EPN1, EPN2, UBQLN2.